GMP biosynthesis in Campylobacter jejuni subsp. jejuni serotype O:2 (strain ATCC 700819 / NCTC 11168)

Class: Purine metabolism

Sub-pathway: GMP from XMP (L-Gln route)
Step 1 of 1: GMP synthase [glutamine-hydrolyzing], gene guaA (Cj1248), UniProt Q9PN49, EC 6.3.5.2
  XMP + L-glutamine + ATP + H2O = GMP + L-glutamate + AMP + diphosphate + 2 H(+) [RHEA:11680]
  Function: Catalyzes the synthesis of GMP from XMP.
